Relations of Homo sapiens RXRG in Comparative Toxicogenomics Database, through Pathway Commons
Pathway Commons computed the links between genes from records about chemicals. Many just mean that two genes share a chemical or a treatment in the cited papers.

RXRG has its state changed by ALDH1A1 [PMID 23843199, 27793605]; ALDH1A2 [PMID 10862743, 12547725, 16166285, 16368932, 16818722, 16982809 and 4 more]; ALDH1A3 [PMID 16207763, 16836633, 17473173, 17526768, 18831967, 21138835 and 1 more]; CYP26A1 [PMID 18059332, 23843199]; CYP26B1 [PMID 23843199, 29379198]; CYP2C9 [PMID 23545481, 23843199]; CYP3A4 [PMID 22186153, 23545481, 23843199]; FLG [PMID 23843199, 24380925]; HCAR2 [PMID 16386710, 23843199]; HCAR3 [PMID 16386710, 23843199]; HMOX1 [PMID 21660147, 23843199]; PPARG [PMID 23843199]; PTGDS [PMID 16386710, 23843199]; PTGS1 [PMID 16386710, 23843199]; RDH10 [PMID 16982809, 23843199]; SDR16C5 [PMID 23843199, 27793605].
RXRG is affected by 2,2',4,4'-Tetrabromodiphenyl ether [PMID 35575305]; 2-hydroxyphytanic acid; 3-phenoxybenzoic acid; 4,4'-sulfonyldiphenol [PMID 31601247]; 4-hydroxyphenyl retinamide [PMID 15735044, 16570282, 28973697]; 8-Br-cAMP [PMID 22079614]; 9-cis-retinoic acid [PMID 8892963, 11139446, 12114515, 15509776, 15731112]; Butylbenzyl phthalate; CGP 52608 [PMID 28238834]; Di-n-hexyl phthalate; Dimethyl phthalate; Rosiglitazone; S-(1,2-dichlorovinyl)-L-cysteine [PMID 35811015]; all-trans-retinoic acid [PMID 1312717, 8838863, 8892963, 10866818, 15708448, 16158052 and 2 more]; all-trans-retinol [PMID 17219422]; benzo[a]pyrene [PMID 27901495]; bexarotene; bezafibrate; bis(2-ethylhexyl) phthalate [PMID 31163220]; bisphenol A [PMID 29275510, 31601247, 34947998]; cadmium sulfate [PMID 12064557, 14676411]; dibutyl phthalate; diethyl phthalate; diheptyl phthalate; dipentyl phthalate.
RXRG is affected by dipropyl phthalate; doxorubicin [PMID 29803840]; ethanol [PMID 11696672, 31059573]; fentin hydroxide; fenvalerate; fulvestrant [PMID 31601247]; hydralazine [PMID 17183730]; mono(2-ethylhexyl) phthalate; phthalic acid; quercetin [PMID 15309432]; rotenone [PMID 29955902]; sunitinib [PMID 31533062]; triclosan [PMID 30510588]; valproic acid [PMID 17183730].
RXRG is in a complex with RORA.